Pathway figure: Brassinosteroids
Paper: Brassinosteroids. Steven D. Clouse. Arabidopsis Book. 2002;1:e0009. PMC3243304, F5
Possible Homo sapiens genes, matched automatically to the figure's text: CPD, IFITM5

Caption: Figure 5.The biosynthetic pathway from campesterol to brassinolide showing known mutants in Arabidopsis that block the conversion of intermediates at the steps indicated, or prevent BR perception and/or signal transduction. The pathway on the left is termed Early C-6 Oxidation and that on the right, Late C-6 Oxidation. BR-6-Oxidase has been shown to convert 6-Deoxocastasterone and 6-Deoxotyphasterol to the corresponding 6-oxo compounds in Arabidopsis, while the conversion of 3-Dehydro-6-deoxoteasterone and 6-Deoxoteasterone has been demonstrated so far in recombinant yeast cells only.
